EC 2.4.1.1, phosphorylase (SABIO-RK enzyme)
Other names: maltodextrin phosphorylase; muscle phosphorylase; myophosphorylase; (1->4)-alpha-D-glucan:phosphate alpha-D-glucosyltransferase; muscle phosphorylase a and b; amylophosphorylase; polyphosphorylase; amylopectin phosphorylase; glucan phosphorylase; alpha-glucan phosphorylase; 1,4-alpha-glucan phosphorylase; glucosan phosphorylase; glycogen phosphorylase; granulose phosphorylase; potato phosphorylase; starch phosphorylase; 1,4-alpha-D-glucan:phosphate alpha-D-glucosyltransferase
Class: Transferases > Glycosyltransferases > Hexosyltransferases

Reactions measured:
- Phosphate + (1,4-alpha-D-Glucosyl)n <-> D-Glucose 1-phosphate + (1,4-alpha-D-Glucosyl)n
- Phosphate + Starch <-> D-Glucose 1-phosphate + Amylose
- Phosphate + Glycogen <-> alpha-D-Glucose 1-phosphate + alpha-D-Glucan
- Phosphate + Maltopentaose <-> alpha-D-Glucose 1-phosphate + Maltotetraose
- D-Glucose 1-phosphate + Glycogen <-> Phosphate + Glycogen
- Phosphate + alpha-1,4-(2-Deoxyglucosyl)-(glucose)4 <-> Maltotetraose + alpha-2-Deoxyglucose 1-phosphate
- alpha-D-Glucose 1-phosphate + alpha-1,4-(2-Deoxyglucosyl)-(glucose)4 <-> Phosphate + alpha-1,4-(2-Deoxyglucosyl)-(glucose)5
- Phosphate + Maltoheptaose <-> alpha-D-Glucose 1-phosphate + Maltohexaose
- Maltopentaose + Glucose 1-phosphate <-> Phosphate + Maltohexaose
- Phosphate + Maltopentaose <-> Maltotetraose + Glucose 1-phosphate
- Maltohexaose + Glucose 1-phosphate <-> Phosphate + Maltoheptaose
- Phosphate + Maltotetraose <-> alpha-D-Glucose 1-phosphate + Maltotriose
- alpha-D-Glucose 1-phosphate + (1,4-alpha-D-Glucosyl)n <-> Phosphate + (1,4-alpha-D-Glucosyl)n
- alpha-D-Glucose 1-phosphate + Amylopectin <-> Phosphate + Amylopectin